2'-Deoxyribonucleoside diphosphate (cpd02602) in ModelSEED biochemistry

formula C5H9O9P2R, charge -2, mass 276.0; SMILES *[C@H]1C[C@H](O)[C@@H](COP(=O)([O-])OP(=O)([O-])O)O1

Synonyms: a 2'-deoxyribonucleoside 5'-diphosphate; a purine 2'-deoxyribonucleoside 5'-diphosphate; a pyrimidine 2'-deoxyribonucleoside 5'-diphosphate; a pyrimidine ribonucleoside 5'-diphosphate

KEGG C04232; MetaCyc Purine-deoxyribonucleosides-5-PP, Pyrimidine-deoxyribonucleosides-5-PP, Pyrimidine-ribonucleosides-5-PP; ChEBI 73316

Formed in:
- ATP + H+ + Deoxyribonucleotide <=> ADP + 2'-Deoxyribonucleoside diphosphate (rxn48671)
- Pyruvate + Deoxynucleoside triphosphate <=> Phosphoenolpyruvate + H+ + 2'-Deoxyribonucleoside diphosphate (rxn54189)
- GTP + H+ + Deoxyribonucleotide <=> GDP + 2'-Deoxyribonucleoside diphosphate (rxn55199)
- H+ + dGTP + Deoxyribonucleotide <=> dGDP + 2'-Deoxyribonucleoside diphosphate (rxn55200)
- H+ + TTP + Deoxyribonucleotide <=> dTDP + 2'-Deoxyribonucleoside diphosphate (rxn55201)
- H2O + Deoxynucleoside triphosphate <=> Phosphate + H+ + 2'-Deoxyribonucleoside diphosphate (rxn55759)
Consumed in:
- H2O + 2'-Deoxyribonucleoside diphosphate + trdox <=> trdrd + Ribonucleoside diphosphate (rxn06641, EC 1.17.4.1)
- H2O + 2'-Deoxyribonucleoside diphosphate + Tryparedoxin disulfide <=> 2 H+ + Ribonucleoside diphosphate + Tryparedoxin (rxn12053, EC 1.17.4.1)
- H2O + TSST + 2'-Deoxyribonucleoside diphosphate <=> TSH + Ribonucleoside diphosphate (rxn12054, EC 1.17.4.1)
- H2O + 2'-Deoxyribonucleoside diphosphate + trdox <=> NDP + thioredoxin-dithiol (rxn49534)
- ATP + 2'-Deoxyribonucleoside diphosphate <=> ADP + Deoxynucleoside triphosphate (rxn51950)
- H2O + 2'-Deoxyribonucleoside diphosphate <=> Phosphate + 2 H+ + Deoxyribonucleotide (rxn55760)